cytochrome aa3-type oxidase subunit I
KEGG ortholog K24009
Symbol: soxB
EC: 7.1.1.4

Pathways
* Oxidative phosphorylation (map00190)
* Metabolic pathways (map01100)
